VPS45: pathway-derived functional interactions
Reactome functional interaction network. Organism: Homo sapiens.

VPS45 is functionally linked, without direction, to [same complex, shared input] COG1, COG2, COG3, COG4, COG5, COG6, COG7, COG8, RAB5A, RBSN.
VPS45 is functionally linked, without direction, to [same complex] VPS11, VPS16, VPS18, VPS33A, VPS33B, VPS39, VPS41.